Phenylalanine Metabolism in Escherichia coli 55989
Subsystem of iEC55989_1330, a genome-scale metabolic model of Escherichia coli 55989. It holds 1 reaction and 5 genes.

1. Phenylacetyl-CoA oxygenase/reductase
   Hydrogen + O2 + Phenylacetyl-CoA -> 1,2-Dihydroxy-1,2-dihydrophenylacetyl-CoA  (cytosol)
   Genes: paaC and paaJ and paaB and paaD and paaA
   MetaNetX MNXR102613